Caption: Mechanism of AMPK activation. AMPK can be activated via the LKB1 or CaMKKβ pathway (physiological activation) following phosphorylation at threonine 172 residue in the α subunit. It can also be activated exogenously by drugs such as quercetin and metformin that act on the mitochondria and increase the AMP:ATP ratio, which subsequently activates the LKB1-mediated phosphorylation and activation of AMPK. Lastly, it can also be activated allosterically by the binding of AMP at the AMPKγ subunit.
Paper: Targeting Breast Cancer and Their Stem Cell Population through AMPK Activation: Novel Insights. Bhawna Uprety, et al. Cells. 2022 Feb;11(3):576. PMC8834477, F2
Pathway figure: Targeting Breast Cancer and Their Stem Cell Population through AMPK Activation: Novel Insights
